Drug: Benzetimide (INN)
KEGG drug D07513
Also called: Spasmental [veterinary] (TN)

Properties
  Formula: C23H26N2O2
  Exact mass: 362.1994
  Mol weight: 362.46

Efficacy
  Muscarinic acetylcholine receptor antagonist

Targets
  muscarinic cholinergic receptor antagonist

Pathways of the targets
  Neuroactive ligand-receptor interaction (hsa04080)
  Cholinergic synapse (hsa04725)

Interactions
  Drug interaction

Class
  Neuropsychiatric agent
  DG01491  Muscarinic cholinergic receptor antagonist

Classification
  Drug groups > Neuropsychiatric agent > DG01491  Muscarinic cholinergic receptor antagonist > DG01301  Benzetimide
  Target-based classification of drugs > G Protein-coupled receptors > Rhodopsin family > Acetylcholine (muscarinic) > CHRM

Comment
  See (+)-Benzetimide
  Chemical structure group: DG01301

Cross-references
  CAS: 119391-55-8
  PubChem: 51091836
  LigandBox: D07513
